Organism: Ipomoea trifida (Morning glory)

Member: Chalcone synthase A, gene CHSA, UniProt P48401, EC 2.3.1.74
  (E)-4-coumaroyl-CoA + 3 malonyl-CoA + 3 H(+) = 2',4,4',6'-tetrahydroxychalcone + 3 CO2 + 4 CoA [RHEA:11128]
  Function: The primary product of this enzyme is 4,2',4',6'-tetrahydroxychalcone (also termed naringenin-chalcone or chalcone) which can under specific conditions spontaneously isomerize into naringenin.
Member: Chalcone synthase B, gene CHSB, UniProt P48402, EC 2.3.1.74
  (E)-4-coumaroyl-CoA + 3 malonyl-CoA + 3 H(+) = 2',4,4',6'-tetrahydroxychalcone + 3 CO2 + 4 CoA [RHEA:11128]
  Function: The primary product of this enzyme is 4,2',4',6'-tetrahydroxychalcone (also termed naringenin-chalcone or chalcone) which can under specific conditions spontaneously isomerize into naringenin.

Pathway: flavonoid biosynthesis (secondary metabolite biosynthesis) in Ipomoea trifida (Morning glory).
